Pathway figure: Multiple pathways coordinate and regulate aldosterone signalling
Paper: Aldosterone: Essential for Life but Damaging to the Vascular Endothelium. Michael Crompton, et al. Biomolecules. 2023 Jun;13(6). PMC10296074, F1
Possible Homo sapiens genes, matched automatically to the figure's text: GPER1, EGFR, SPAG8, RNU1-1, HSD11B2, RNU1-4, EPHB2, MAPK1, MAPK3

Caption: Multiple pathways coordinate and regulate aldosterone signalling. Multiple stimuli result in aldosterone production within the adrenal glands, the role of localized aldosterone production remains unknown. Circulating aldosterone my act on cell surface MR receptors and GPER in addition to the cytosolic MR receptor. The ‘classical’ aldosterone signalling pathway (via cytosolic MR) is protected from cortisol activation by hydroxysteroid dehydrogenase 2 activity. These complex pathways all represent potential future therapeutic targets
